Iodoacetates
Mus musculus, Comparative Toxicogenomics Database, MeSH D007461

Iodoacetates results in decreased activity of protein:
- Chat (PMID 3437937)

Iodoacetates results in increased expression of mRNA:
- Mt1 (PMID 14998373)

Interactions in context:
- MTF1 protein affects the reaction [Iodoacetates results in increased expression of MT1 mRNA] (PMID 14998373)
